procymidone
Chrysemys picta, Comparative Toxicogenomics Database, MeSH C035988

Interactions in context:
- procymidone inhibits the reaction [[6-fluorotestosterone co-treated with Norgestrel] binds to and results in increased activity of AR protein] (PMID 33049310)
- procymidone binds to and results in increased activity of ESR1 protein (PMID 33049310)
